Glycerol degradation via glycerol kinase pathway in Aeromonas salmonicida (strain A449)

Class: Polyol metabolism

Sub-pathway: sn-glycerol 3-phosphate from glycerol
Step 1 of 1: Glycerol kinase, gene glpK (ASA_2710), UniProt A4SPA7, EC 2.7.1.30
  glycerol + ATP = sn-glycerol 3-phosphate + ADP + H(+) [RHEA:21644]
  Regulation: Inhibited by fructose 1,6-bisphosphate (FBP).
  Evidence for the pathway: by sequence model
